RHEA:37975: homogentisate phytyltransferase

Enzyme classification: EC 2.5.1.115, homogentisate phytyltransferase
Equation: phytyl diphosphate + homogentisate + H(+) = 2-methyl-6-phytyl-1,4-benzene-1,4-diol + CO2 + diphosphate
Left side:
- phytyl diphosphate [phytyl diphosphate(3−)]: CHEBI:75434; formula C20H39O7P2, charge -3; SMILES C/C(=C\COP(=O)([O-])OP(=O)([O-])[O-])CCC[C@H](C)CCC[C@H](C)CCCC(C)C
- homogentisate: CHEBI:16169; formula C8H7O4, charge -1; SMILES O=C([O-])Cc1cc(O)ccc1O
- H(+) [hydron]: CHEBI:15378; formula H, charge 1; SMILES [H+]
Right side:
- 2-methyl-6-phytyl-1,4-benzene-1,4-diol [(R,R)-2-methyl-6-phytylhydroquinone]: CHEBI:75920; formula C27H46O2, charge 0; SMILES C/C(=C\Cc1cc(O)cc(C)c1O)CCC[C@H](C)CCC[C@H](C)CCCC(C)C
- CO2 [carbon dioxide]: CHEBI:16526; formula CO2, charge 0; SMILES O=C=O
- diphosphate [diphosphate(3−)]: CHEBI:33019; formula HO7P2, charge -3; SMILES O=P([O-])([O-])OP(=O)([O-])O
Reaction SMILES (left to right): C/C(=C\COP(=O)([O-])OP(=O)([O-])[O-])CCC[C@H](C)CCC[C@H](C)CCCC(C)C.O=C([O-])CC1=CC(O)=CC=C1O.[H+]>>CC1=CC(O)=CC(C/C=C(\C)CCC[C@H](C)CCC[C@H](C)CCCC(C)C)=C1O.O=C=O.O=P([O-])([O-])OP(=O)([O-])O
Status: approved, chemically balanced.
Gene Ontology function: GO:0010176 homogentisate phytyltransferase activity
Cross-references: MetaCyc RXN-2541; KEGG R07500

Enzymes curated in Swiss-Prot (4 proteins, 3 organisms):
- Arabidopsis thaliana (Mouse-ear cress): HPT1, Homogentisate phytyltransferase 1, chloroplastic (Q8VWJ1; experimental; PMID:16989822)
- Synechocystis sp. (strain ATCC 27184 / PCC 6803 / Kazusa): slr1736, Homogentisate phytyltransferase (P73726; experimental; PMID:12011362)
- Oryza sativa subsp. japonica (Rice): HPT1, Probable homogentisate phytyltransferase 1, chloroplastic (B7FA90); HPT2, Probable homogentisate phytyltransferase 2, chloroplastic (Q0D576)

Literature: PMID:21223386, PMID:11706191
